MNXR171183: reaction in the MetaNetX namespace

Reaction: H(+) (MNXM1) + 1-hexadecanoyl-2-(7-oxoheptanoyl)-sn-glycero-3-phosphocholine (MNXM588728) + NADPH (MNXM738702) = NADP(+) (MNXM5) + 1-hexadecanoyl-2-(7-hydroxyheptanoyl)-sn-glycero-3-phosphocholine (MNXM746826)
Mass and charge balanced.
Compounds:
- H(+) (MNXM1; mnx:PROTON), H, charge 1, SMILES [H+]
- 1-hexadecanoyl-2-(7-oxoheptanoyl)-sn-glycero-3-phosphocholine (MNXM588728; chebi:134601), C31H60NO9P, charge 0, SMILES CCCCCCCCCCCCCCCC(=O)OC[C@H](COP(=O)([O-])OCC[N+](C)(C)C)OC(=O)CCCCCC=O
- NADPH (MNXM738702; chebi:57783), C21H26N7O17P3, charge -4, SMILES NC(=O)C1=CN([C@@H]2O[C@H](COP(=O)([O-])OP(=O)([O-])OC[C@H]3O[C@@H](N4C=NC5=C4N=CN=C5N)[C@H](OP(=O)([O-])[O-])[C@@H]3O)[C@@H](O)[C@H]2O)C=CC1
- NADP(+) (MNXM5; chebi:58349), C21H25N7O17P3, charge -3, SMILES NC(=O)C1=CC=C[N+]([C@@H]2O[C@H](COP(=O)([O-])OP(=O)([O-])OC[C@H]3O[C@@H](N4C=NC5=C4N=CN=C5N)[C@H](OP(=O)([O-])[O-])[C@@H]3O)[C@@H](O)[C@H]2O)=C1
- 1-hexadecanoyl-2-(7-hydroxyheptanoyl)-sn-glycero-3-phosphocholine (MNXM746826; chebi:142748), C31H62NO9P, charge 0, SMILES CCCCCCCCCCCCCCCC(=O)OC[C@H](COP(=O)([O-])OCC[N+](C)(C)C)OC(=O)CCCCCCO

The same reaction in each source database:
- Rhea 58752: 1-hexadecanoyl-2-(7-oxoheptanoyl)-sn-glycero-3-phosphocholine + NADPH + H(+) = 1-hexadecanoyl-2-(7-hydroxyheptanoyl)-sn-glycero-3-phosphocholine + NADP(+)
